# complex III assembly factor LYRM7
KEGG ortholog K18170
Symbol: LYRM7, MZM1

## Diseases
- Mitochondrial complex III deficiency (H02086)

## Functional classification
- KEGG Orthology (KO) > Brite Hierarchies > Protein families: genetic information processing > Mitochondrial biogenesis
- Mitochondrial biogenesis > Mitochondrial quality control factors > Mitochondrial respiratory chain complex assembly factors > Complex-III assembly factors

## Genes in model organisms
- Homo sapiens (human): LYRM7
- Mus musculus (house mouse): Lyrm7
- Drosophila melanogaster (fruit fly): CG34150
- Saccharomyces cerevisiae (budding yeast): MZM1
- Arabidopsis thaliana (thale cress): AT3G62810
- Rattus norvegicus (rat): Lyrm7
- Danio rerio (zebrafish): lyrm7
- Schizosaccharomyces pombe (fission yeast): mzm1
- Oryza sativa japonica (Japanese rice): 4338549

## References
- Sanchez E et al. LYRM7/MZM1L is a UQCRFS1 chaperone involved in the last steps of mitochondrial Complex III assembly in human cells. Biochim Biophys Acta 1827:285-93 (2013) doi:10.1016/j.bbabio.2012.11.003
